Relations of Homo sapiens TEKT4 in Comparative Toxicogenomics Database, through Pathway Commons

TEKT4 is affected by aflatoxin B1 [PMID 27153756]; benzo[a]pyrene [PMID 20064835, 27901495]; cyclosporin A [PMID 20106945]; iron dichloride [PMID 35984750]; silicon dioxide [PMID 25895662]; urethane [PMID 28818685]; valproic acid [PMID 29154799].